Data on one enzyme class from the literature (BRENDA) (part 1 of 3)

Natural substrates and products:
- Cellulose synthesis in Phytophthora infestans is required for normal appressorium formation and successful infection of potato; Phytophthora infestans [Grenville-Briggs 2008]
- CesA2 binds in vitro to phosphoinositides, F-actin and microtubules via its PH domain, and co-localizes with F-actin in vivo; Saprolegnia monoica [Fugelstad 2012]
- cellulose synthase activity influences microtubule cortical array organization; Arabidopsis thaliana [Paredez 2008]
- interactions between membrane-bound cellulose synthases involved in the synthesis of the secondary cell wall, overview; Arabidopsis thaliana [Timmers 2009]
- phosphorylation and subsequent degradation via a proteasome dependant pathway is a possible mechanism by which plants regulate the relative levels of the different cellulose synthase catalytic subunits that are essential for cellulose synthesis; Arabidopsis thaliana [Taylor 2007]
- presence of at least two types of cellulose biosynthesis machinery in wood formation; Eucalyptus grandis [Lu 2008]
- procuste1 (prc1-1) cellulose deficient mutant of Arabidopsis is mutated in the cellulose synthase CESA6 gene resulting in a reduction in the cellulose content of the cell walls. RHD6 acts upstream of the normal cell wall loosening event which involves EXP7 expression. In the absence of a functional RHD6 the loosening and accompanying EXP7 expression is blocked. In the prc1-1 mutant background, the requirement for RHD6 during hair initiation is reduced which may result from a weaker cell wall structure mimicking the cell wall loosening events during hair formation; Arabidopsis thaliana [Singh 2008]
- several genes from the cellulose synthase-like, Csl, family are involved in the synthesis of various hemicellulosic glycans. Mechanism of beta-glycan chain elongation, overview; Hordeum vulgare, Arabidopsis thaliana, Oryza sativa [Sandhu 2009]
- additional information; comment, then products: cellulose synthase A is a catalytic component of the cellulose synthase complex (not stated); Arabidopsis thaliana [Atanassov 2009]
- UDP-alpha-D-glucose + [(1->4)-beta-D-glucosyl]n -> UDP + [(1->4)-beta-D-glucosyl]n+1; Cereibacter sphaeroides, Arabidopsis thaliana, Oryza sativa Japonica Group, Komagataeibacter hansenii, Komagataeibacter hansenii ATCC 23769, Populus tremula x Populus tremuloides [Basu 2016, Yang 2020, Rushton 2017, Du 2016, Purushotham 2016]
- UDP-glucose + [(1->4)-beta-D-glucosyl]n -> UDP + [(1->4)-beta-D-glucosyl]n+1; Cereibacter sphaeroides, Oryza sativa [Morgan 2013, Olek 2014, Omadjela 2013]
- UDPglucose + (1,4-beta-D-glucosyl)n -> UDP + (1,4-beta-D-glucosyl)n+1; Gossypium hirsutum, Gossypium hirsutum TM-1, Saprolegnia monoica, Oryza sativa, Nicotiana tabacum, Komagataeibacter xylinus, Lupinus albus, Hordeum vulgare, Arabidopsis sp., Arabidopsis sp. ixr1-1 ixr1-2, Anabaena sp., Desmonostoc muscorum, Gloeocapsa sp., Oscillatoria sp., Nostoc punctiforme, Crinalium epipsammum, Oscillatoria princeps, Microcoleus autumnalis, Scytonema hofmannii, Populus tremuloides [Li 1993, Nodet 1990, Kuribayashi 1992, Girard 1991, Haass 1985, Aloni 1983, Aloni 1982, Larsen 1974, Becker 1995, Chen 1999, Fagard 2000, Richmond 2000, Perrin 2001, Saxena 1997, Scheible 2001, Nobles 2001, Wu 2000]
- UDPglucose + (1,4-beta-D-glucosyl)n -> UDP + (1,4-beta-D-glucosyl)n+1 (involved in the synthesis of cellulose); Komagataeibacter xylinus [Glaser 1958]

Substrates and products:
- UDP-glucose acts as glycosyl donor in glucan synthesis, product analysis; Saprolegnia monoica [Fugelstad 2009]
- cellulose synthase A is a catalytic component of the cellulose synthase complex; products: (not stated); Arabidopsis thaliana [Atanassov 2009]
- UDPglucose + (1,4-beta-D-glucosyl)n -> UDP + (1,4-beta-D-glucosyl)n+1; Komagataeibacter xylinus [Glaser 1958]

Cofactors:
- CDP (enhances activity); Oryza sativa [Kuribayashi 1992]
- CTP (enhances activity); Oryza sativa [Kuribayashi 1992]
- GDP (enhances activity); Oryza sativa [Kuribayashi 1992]
- GMP (enhances activity); Oryza sativa [Kuribayashi 1992]
- TDP (inhibits at low concentrations, stimulates at high concentrations); Oryza sativa [Kuribayashi 1992]

Metals and ions:
- Ca2+; Gossypium hirsutum [Li 1993]
- Ca2+ (divalent cation required, Ca2+ and Mg2+, 0.5-1.0 mM are effective for full activation); Oryza sativa [Kuribayashi 1992]
- Mg2+; Gossypium hirsutum, Saprolegnia monoica [Li 1993, Fugelstad 2009]
- Mg2+ (1 mM used in assay conditions); Arabidopsis thaliana [Yang 2020]
- Mg2+ (activates. 20 mM used in assay conditions); Komagataeibacter hansenii [Du 2016]
- Mg2+ (divalent cation required, Ca2+ and Mg2+, 0.5-1.0 mM are effective for full activation); Oryza sativa [Kuribayashi 1992]
- Mg2+ (enhances activity); Lupinus albus [Larsen 1974]
- Mg2+ (required for catalytic activity); Cereibacter sphaeroides [Basu 2016]
- Mg2+ (synthesis continues to increase up to 200 mM Mg2+); Hordeum vulgare [Becker 1995]
- Mn2+ (1 mM used in assay conditions); Arabidopsis thaliana [Yang 2020]
- Mn2+ (activates); Komagataeibacter hansenii, Populus tremula x Populus tremuloides [Du 2016, Purushotham 2016]
- Zn2+ (the cotton fiber zinc-binding domain of cellulose synthase A1 displays rapid turnover in vitro and in vivo); Gossypium hirsutum [Jacob-Wilk 2006]

Activators (+):
- of membrane-bound enzyme; Komagataeibacter xylinus [Aloni 1982]
- regulatory properties; Komagataeibacter xylinus [Aloni 1983, Aloni 1982]
- 3',5'-cGMP; Gossypium hirsutum [Li 1993]
- cellobiose; Gossypium hirsutum [Li 1993]
- cellobiose (0.2 M, 3fold stimulation); Lupinus albus [Larsen 1974]
- cellodextrins (stimulate cellulose synthesis, cellulose synthesis is dependent on presence of a soluble primer); Komagataeibacter xylinus [Glaser 1958]
- cyclic diguanylate (allosteric activator, required for catalytic activity); Cereibacter sphaeroides [Basu 2016]
- Cyclic diguanylic acid (stimulation); Saprolegnia monoica [Girard 1991]
- cyclic-3',5'-diguanylate (activates cellulose synthesis allosterically and binds BcsA-B with high affinity. The tight association of BcsA's PilZ and GT domains suggests that cyclic-3',5'-diguanylate controls the accessibility of the GT active site. Titrating UDP-Glc at different cyclic-3',5'-diguanylate concentrations shows that the maximum catalytic activity achieved depends on the overall c-di-GMP concentration, whereas the apparent affinity for UDP-Glc remains within 0.1-1.0 mM, comparable with the Km of 0.5 mM for UDP-Glc determined in the presence of 0.030 mM cyclic-3',5'-diguanylate. The cyclic-3',5'-diguanylate binding PilZ domain of cellulose synthase is a part of the catalytic BcsA subunit. Cyclic-3',5'-diguanylate does not alter BcsA's apparent affinity for UDP-Glc, yet it increases BcsA's apparent catalytic rate in vitro at least 10fold); Cereibacter sphaeroides [Omadjela 2013]
- cyclic-di-GMP (BcsA contains a PilZ domain within its C-terminal, intracellular domain and its activity is strongly stimulated by the bacterial secondary messenger cyclic-di-GMP); Cereibacter sphaeroides [Morgan 2013]
- D-glucose (1 M, 7fold stimulation); Lupinus albus [Larsen 1974]
- Digitonin (optimal concentration is 0.05%); Gossypium hirsutum [Li 1993]
- GDP; Oryza sativa [Kuribayashi 1992]
- GMP; Oryza sativa [Kuribayashi 1992]
- GTP (activation by polyethylene glycol and GTP is cooperative and involves association of the enzyme with a protein factor essential for high rates of enzyme activity); Komagataeibacter xylinus [Aloni 1983, Aloni 1982]
- GTP (enhances activity); Oryza sativa [Kuribayashi 1992]
- methyl-beta-D-glucoside (1 M, 11fold stimulation); Lupinus albus [Larsen 1974]
- Polyethylene glycol (activation by polyethylene glycol and GTP is cooperative and involves association of the enzyme with a protein factor essential for high rates of enzyme activity); Komagataeibacter xylinus [Aloni 1983, Aloni 1982]

Inhibitors (-):
- ADP and GDP do not inhibit the enzyme; Populus tremula x Populus tremuloides [Purushotham 2016]
- no inhibition by guanosine and adenosine diphosphates; Cereibacter sphaeroides [Omadjela 2013]
- 2,6-dichlorobenzonitrile (affects mycelial growth; affects mycelial growth); Saprolegnia monoica [Fugelstad 2009]
- ADP; Oryza sativa, Nicotiana tabacum [Kuribayashi 1992, Haass 1985]
- AMP; Nicotiana tabacum [Haass 1985]
- Amphomycin (in presence of 0.1% digitonin); Nicotiana tabacum [Haass 1985]
- ATP; Oryza sativa, Nicotiana tabacum [Kuribayashi 1992, Haass 1985]
- bacitracin (in presence of 0.1% digitonin); Nicotiana tabacum [Haass 1985]
- Congo red (affects mycelial growth; affects mycelial growth); Saprolegnia monoica [Fugelstad 2009]
- Congo red (non-competitive); Saprolegnia monoica [Nodet 1990]
- EDTA; Cereibacter sphaeroides [Basu 2016]
- GDP; Nicotiana tabacum [Haass 1985]
- GDP (enhances activity); Oryza sativa [Kuribayashi 1992]
- GMP; Nicotiana tabacum [Haass 1985]
- GMP (enhances activity); Oryza sativa [Kuribayashi 1992]
- GTP; Nicotiana tabacum [Haass 1985]
- GTP (enhances activity); Oryza sativa [Kuribayashi 1992]
- isoxaben reduces cellulose synthesis in wild-type but not ixr1-1 seedlings; Arabidopsis thaliana [Cano-Delgado 2003]
- nucleoside phosphates (degree of inhibition in decreasing order: nucleoside-triphosphate, nucleoside-diphosphate, nucleoside-monophosphate); Nicotiana tabacum [Haass 1985]
- TDP (inhibits at low concentrations, stimulates at high concentrations); Oryza sativa [Kuribayashi 1992]
- TMP; Oryza sativa [Kuribayashi 1992]
- TTP; Oryza sativa [Kuribayashi 1992]
- tunicamycin (in presence of 0.1% digitonin); Nicotiana tabacum [Haass 1985]
- UDP; Populus tremula x Populus tremuloides [Purushotham 2016]
- UDP (BcsA-B undergoes feedback inhibition by UDP, competitive versus UDP-glucose. This inhibitory effect becomes rate limiting as the concentration of UDP-alpha-D-glucose exceeds that of UDP by about an order of magnitude); Cereibacter sphaeroides [Omadjela 2013]
- UDP (low concentration inhibits strongly, high concentration inhibits weakly); Oryza sativa [Kuribayashi 1992]
- UDP (non-competitive); Nicotiana tabacum [Haass 1985]
- UDP-alpha-D-xylose (strong inhibition); Cereibacter sphaeroides [Omadjela 2013]
- UMP; Oryza sativa, Nicotiana tabacum [Kuribayashi 1992, Haass 1985]
- UTP; Oryza sativa, Nicotiana tabacum [Kuribayashi 1992, Haass 1985]

Ki:
- 0.027 mM for UDP (at pH 7.0 and 35°C); Populus tremula x Populus tremuloides [Purushotham 2016]

KM:
- monophasic Michaelis-Menten kinetics, kinetic analysis of cellulose synthesis, overview; Cereibacter sphaeroides [Omadjela 2013]
- 0.004 mM for UDPglucose (pH 7, 37°C); Oryza sativa [Kuribayashi 1992]
- 0.03 mM for UDP-alpha-D-glucose (at pH 7.0 and 35°C); Populus tremula x Populus tremuloides [Purushotham 2016]
- 0.12 mM for UDP-alpha-D-glucose (at pH 7.5 and 30°C); Komagataeibacter hansenii [Du 2016]
- 0.4 mM for UDPglucose (pH 7.6); Gossypium hirsutum [Li 1993]
- 1 mM for UDPglucose (pH 8.5, 20°C); Hordeum vulgare [Becker 1995]
- 1-2.5 mM for UDPglucose (pH 7.5, 35°C, depending on individual membrane preparation); Nicotiana tabacum [Haass 1985]

kcat:
- 2.9 s-1 for UDP-alpha-D-glucose (at pH 7.5 and 30°C); Komagataeibacter hansenii [Du 2016]

Specific activity:
- 0.0028 µmol/min/mg; Gossypium hirsutum [Li 1993]

Function:
- BcsA and BcsB form the catalytically active core of bacterial cellulose synthase sufficient for in vitro cellulose synthesis; Cereibacter sphaeroides [Omadjela 2013]
- binding kinetics indicate that each monomer of the dimeric enzyme independently synthesizes single glucan chains of cellulose, i.e. two chains per dimer pair. Strong conservation of the four catalytic motifs essential for binding to a UDP moiety, the diphosphate of UDP-Glc, and the nonreducing terminal cellobiosyl unit of the beta-D-glucan chain that extends into the protein, structure comparison and modeling, overview. The monomer and dimer of catalytic domain CatD bind specifically UDP and UDP-glucose; Oryza sativa [Olek 2014]
- structure of the BcsA-B translocation intermediate revealing the architecture of the cellulose synthase. Subunit BcsA forms a cellulose-conducting channel, modeling for the coupling of cellulose synthesis and translocation in which the nascent polysaccharide is extended by one glucose molecule at a time, overview; Cereibacter sphaeroides [Morgan 2013]
- evolution (SmCesA2PH shares the PPBM motif with several PH domains of human proteins, the SmCesA2 PH domain is similar to the C-terminal PH domain of the human protein TAPP1); Saprolegnia monoica [Fugelstad 2012]
- malfunction the naturally occuring irx3-1 and irx5-2 mutations are caused by premature stop codons that result in protein truncation of CESA7 and CESA4,respectively. In the naturally occuring irx3-1 background, interaction between CESA4 and CESA8 is greatly reduced, and the proteins fail to localize to the plasma membrane; Arabidopsis thaliana [Atanassov 2009]
- metabolism (in the presence of required substrate (UDP-alpha-D-glucose) and all cofactors (cyclic diguanylate and Mg2+), the enzyme efficiently synthesizes cellulose microfibrils); Cereibacter sphaeroides [Basu 2016]
- metabolism (the enzyme is not only sufficient for cellulose biosynthesis in vitro but also suffices to bundle individual glucan chains into cellulose microfibrils); Populus tremula x Populus tremuloides [Purushotham 2016]
- physiological function (CesA is a central catalyst in the generation of the plant cell wall biomass); Arabidopsis thaliana, Populus x canadensis, Populus alba, Populus tremula, Populus deltoides, Populus tremula x Populus alba, Populus nigra, Populus trichocarpa, Populus tremuloides, Populus trichocarpa x Populus deltoides, Populus tremula x Populus tremuloides, Populus euphratica, Populus x tomentiglandulosa, Populus simonii, Populus balsamifera [Kumar 2009]
- physiological function (EgraCesA1 is involved in the cellulose biosynthesis machinery in wood formation); Eucalyptus grandis [Lu 2008]
- physiological function (EgraCesA2 is involved in the cellulose biosynthesis machinery in wood formation); Eucalyptus grandis [Lu 2008]
- physiological function (EgraCesA3 is involved in the cellulose biosynthesis machinery in wood formation); Eucalyptus grandis [Lu 2008]
- physiological function (all CesA isozymes are directly involved in cellulose biosynthesis); Saprolegnia monoica [Fugelstad 2009]
- physiological function (cellulose synthase is involved in the synthesis of the secondary cell wall); Arabidopsis thaliana [Timmers 2009]
- physiological function (cellulose synthases (CESAs) are membrane-embedded glycosyltransferases, which utilize UDP-activated glucose (UDP-Glc) to processively elongate the nascent polysaccharide in a reaction that inverts the configuration at the anomeric carbon of the newly added sugar from alpha to beta. Cellulose synthesis and transport across the inner bacterial membrane is mediated by a complex of the multi-spanning catalytic BcsA subunit and the membrane-anchored, periplasmic BcsB protein. Structure-function analysis and modeling, overview); Cereibacter sphaeroides [Morgan 2013]
- physiological function (in bacteria, cellulose synthesis and translocation is catalyzed by the inner membrane-associated bacterial cellulose synthase (Bcs)A and BcsB subunits. Similar to alginate and poly-beta-1,6 N-acetylglucosamine, bacterial cellulose is implicated in the formation of sessile bacterial communities, termed biofilms, and its synthesis is likewise stimulated by cyclic-di-GMP. The membrane-associated domain of BcsB is required for cellulose synthesis); Cereibacter sphaeroides [Omadjela 2013]
- physiological function (the SmCesA2 PH domain binds in vitro to phosphoinositides, F-actin and microtubules, and co-localizes with F-actin in vivo. The SmCesA2 PH domain has a role in the regulation, trafficking and/or targeting of the cell wall synthesizing enzyme); Saprolegnia monoica [Fugelstad 2012]
- physiological function (the enzyme is implicated in secondary cell wall formation); Populus tremula x Populus tremuloides [Purushotham 2016]
- physiological function (the enzyme is involved in cellulose biosynthesis in secondary vascular tissue and biosynthesis of the secondary cell wall, rather than the primary, overview); Shorea parvifolia [Lau 2009]

Enzyme: EC 2.4.1.12: cellulose synthase (UDP-forming).
Synonyms: 1,4-beta-D-glucan synthase, 1,4-beta-glucan synthase, AtCesA7, BcsA-B, beta-1,4-glucan synthase, beta-1,4-glucan synthetase, beta-1,4-glucosyltransferase, beta-glucan synthase, cellulose syntethase, cellulose synthase, cellulose synthase (UDP-forming), cellulose synthase (uridine diphosphate-forming), cellulose synthase 2, cellulose synthase 3, cellulose synthase A, cellulose synthase A1, cellulose synthase complex, Ces A, CesA, CesA1, CesA2, CESA3, CESA4, CESA6, CESA7, CESA8, CSC, CslF, CslH, GhCesA1, glucan synthase, glucosyltransferase, uridine diphosphoglucose-1,4-beta-glucan, GS-I, inner membrane-associated bacterial cellulose synthase, IRX3, More, UDP-glucose-1,4-beta-glucan glucosyltransferase, UDP-glucose:1,4-beta-D-glucan 4-beta-D-glucosyltransferase, UDPglucose-beta-glucan glucosyltransferase, UDPglucose-cellulose glucosyltransferase, uridine diphosphoglucose-cellulose glucosyltransferase
KEGG pathways: Starch and sucrose metabolism
MetaCyc pathways: cellulose biosynthesis; xyloglucan biosynthesis
Protein:
- Saprolegnia monoica, Nicotiana tabacum, Komagataeibacter xylinus, Lupinus albus, Arabidopsis sp., Anabaena sp., Crinalium epipsammum, Desmonostoc muscorum, Gloeocapsa sp., Microcoleus autumnalis, Nostoc punctiforme, Oscillatoria princeps, Oscillatoria sp., Scytonema hofmannii, Populus tremuloides, Arabidopsis thaliana, Micrasterias denticulata, Phytophthora infestans, Cereibacter sphaeroides, Komagataeibacter hansenii, Komagataeibacter hansenii ATCC 23769, Populus tremula x Populus tremuloides [Nodet 1990, Girard 1991, Haass 1985, Aloni 1983, Aloni 1982, Larsen 1974, Fagard 2000, Richmond 2000, Perrin 2001, Nobles 2001, Wu 2000, Taylor 2004, Cano-Delgado 2003, Nakashima 2006, Grenville-Briggs 2008, Paredez 2008, Atanassov 2009, Wightman 2009, Basu 2016, Du 2016, Purushotham 2016]
- 10 cesA genes; Arabidopsis thaliana [Kumar 2009]
- 17 cesA genes; Populus trichocarpa [Kumar 2009]
- 6 cesA genes; Populus tremuloides [Kumar 2009]
- ATCC 10821; Komagataeibacter xylinus [Glaser 1958]
- ATCC 53582, AY201; Komagataeibacter xylinus [Chen 1999]
- L. cv. Nipponkai; Oryza sativa [Kuribayashi 1992]
- L. cv. Triumph; Hordeum vulgare [Becker 1995]
- TM-1; Gossypium hirsutum, Gossypium hirsutum TM-1 [Li 1993]
- a hybrid of Populus alba x Populus tremula, several cesA genes; Populus tremula x Populus alba [Kumar 2009]
- a hybrid of Populus deltoides x Populus nigra, several cesA genes; Populus x canadensis [Kumar 2009]
- gene cesA and cesA-like genes, e.g. cslF, and cslH; Arabidopsis thaliana [Sandhu 2009]
- genes cslH and cslF, specific for grasses; Hordeum vulgare, Oryza sativa [Sandhu 2009]
- genes csr2 and csr4; Solanum tuberosum [Obembe 2009]
- ixr1-1, ixr1-2; Arabidopsis sp., Arabidopsis sp. ixr1-1 ixr1-2 [Scheible 2001]
- several CesA and Csl genes; Arabidopsis thaliana, Oryza sativa, Phaeodactylum tricornutum, Populus trichocarpa, Selaginella moellendorffii, Sorghum bicolor, Vitis vinifera [Yin 2009]
- several cesA genes; Populus alba, Populus balsamifera, Populus deltoides, Populus euphratica, Populus nigra, Populus simonii, Populus tremula, Populus tremula x Populus tremuloides, Populus trichocarpa x Populus deltoides, Populus x tomentiglandulosa [Kumar 2009]
- bcsA (P19449); Komagataeibacter xylinus [Saxena 1997]
- celA1 (P93155); Gossypium hirsutum [Jacob-Wilk 2006]
- celA1 (P93155) (recombinant); Gossypium hirsutum [Nakashima 2006]
- CesA1 (B1NYI6), CesA2 (B1NYI7), CesA1 (B1NYI9), CesA2 (B1NYJ0), CesA1 (Q2IB43) (CesA1 (B1NYI6): CesA1; gene EgraCesA1; CesA2 (B1NYI7): CesA2; gene EgraCesA2; CesA1 (B1NYI9): CesA1; gene EgraCesA1; CesA2 (B1NYJ0): CesA2; gene EgraCesA2; CesA1 (Q2IB43): CesA3; gene EgraCesA3); Eucalyptus grandis [Lu 2008]
- CesA1 (C7F8A4) (spp. parvifolia, collected in Semengoh Forest Reservat, Kuching, Sarawak, Malaysia, gene SpcesA1); Shorea parvifolia [Lau 2009]
- CesA2 (C9WPJ9); Saprolegnia monoica [Fugelstad 2012]
- CesA2 (C9WPJ9), CesA4 (C9WPK1) (CesA2 (C9WPJ9): CesA2; Pringsheim 539-67 Dick, three CesA homologues; CesA4 (C9WPK1): Pringsheim 539-67 Dick, CesA4; three CesA homologues); Saprolegnia monoica [Fugelstad 2009]
- CESA3 (Q941L0) (cellulose synthase 3; Columbia-0 ecotype, gene cesA); Arabidopsis thaliana [Daras 2009]
- CESA3 (Q941L0), CESA6 (Q94JQ6); Arabidopsis thaliana [Desprez 2007]
- CESA4 (Q84JA6), CESA8 (Q8LPK5), CESA7 (Q9SWW6) (CESA4 (Q84JA6): CESA4; CESA8 (Q8LPK5): CESA8; CESA7 (Q9SWW6): CESA7); Arabidopsis thaliana [Timmers 2009]
- CESA6 (Q94JQ6) (cellulose synthase A catalytic subunit 6 (UDP-forming)); Arabidopsis thaliana [Singh 2008]
- CESA6 (Q94JQ6), CSLD3 (Q9M9M4) (CESA6 (Q94JQ6): ecotype Col-0; CSLD3 (Q9M9M4): ecotype Col-0); Arabidopsis thaliana [Yang 2020]
- CESA7 (Q9SWW6) (cellulose synthase A catalytic subunit 7 [UDP-forming]); Arabidopsis thaliana [Taylor 2007]
- CESA8 (Q84ZN6); Oryza sativa, Oryza sativa Japonica Group [Olek 2014, Rushton 2017]
- RSP_0333 (Q3J125); Cereibacter sphaeroides [Morgan 2013, Omadjela 2013]

References:
[Li 1993] Li, L.; Brown, R.M. beta-Glucan synthesis in cotton fibre. II. Regulation and kinetic properties of beta-glucan synthases (1993), Plant Physiol., 101, 1143-1148.
[Nodet 1990] Nodet, P.; Girard, V.; Fevre, M. Congo red inhibits in vitro beta-glucan synthases of Saprolegnia (1990), FEMS Microbiol. Lett., 69, 225-228.
[Kuribayashi 1992] Kuribayashi, I.; Kimura, S.; Morita, T.; Igaue, I. Characterization and Solubilization of ?-Glucan Synthases from Cultured Rice Cells. (1992), Biosci. Biotechnol. Biochem., 56, 388-393.
[Glaser 1958] Glaser, L. The synthesis of cellulose in cell-free extracts of Acetobacter xylinum (1958), J. Biol. Chem., 232, 627-636.
[Girard 1991] Girard, V.; Fevre, M.; Mayer, R.; Benziman, M. Cyclic diguanylic acid stimulates 1,4-beta-glucan synthase from Saprolegnia monoica (1991), FEMS Microbiol. Lett., 82, 293-296.
[Haass 1985] Haass, D.; Hackspacher, G.; Franz, G. Orientation of cell wall beta-glucan synthases in plasma membrane vesicles (1985), Plant Sci., 41, 1-9.
[Aloni 1983] Aloni, Y.; Cohen, R.; Benziman, M.; Delmer, D. Solubilization of the UDP-glucose:1,4-beta-D-glucan 4-beta-D-glucosyltransferase (cellulose synthase) from Acetobacter xylinum. A comparison of regulatory properties with those of the membrane-bound form of the enzyme (1983), J. Biol. Chem., 258, 4419-4423.
[Aloni 1982] Aloni, Y.; Delmer, D.P.; Benziman, M. Achievement of high rates of in vitro synthesis of 1,4-beta-D-glucan: activation by cooperative interaction of the Acetobacter xylinum enzyme system with GTP, polyethylene glycol, and a protein factor (1982), Proc. Natl. Acad. Sci. USA, 79, 6448-6452.
[Larsen 1974] Larsen, G.L.; Brummond, D.O. beta-(1->4)-D-glucan synthesis from UDP-[14C]-D-glucose by a solubilized enzyme from Lupinus albus (1974), Phytochemistry, 13, 361-365.
[Becker 1995] Becker, M.; Vincent, C.; Reid, J.S.G. Biosynthesis of (1,3)(1,4)-beta-glucan and (1,3)-beta-glucan in barley (Hordeum vulgare L.). Properties of the membrane-bound glucan synthases (1995), Planta, 195, 331-338.
[Chen 1999] Chen, H.P.; Brown, R.M., Jr. Thermal stability of the cellulose synthase complex of Acetobacter xylinum (1999), Cellulose, 6, 137-152.
[Fagard 2000] Fagard, M.; Desnos, T.; Desprez, T.; Goubet, F.; Refregier, G.; Mouille, G.; McCann, M.; Rayon, C.; Vernhettes, S.; Hofte, H. PROCUSTE1 encodes a cellulose synthase required for normal cell elongation specifically in roots and dark-grown hypocotyls of Arabidopsis (2000), Plant Cell, 12, 2409-2424.
[Richmond 2000] Richmond, T.A.; Somerville, C.R. The cellulose synthase superfamily (2000), Plant Physiol., 124, 495-498.
[Perrin 2001] Perrin, R.M. Cellulose: how many cellulose synthases to make a plant? (2001), Curr. Biol., 11, R213-216.
[Saxena 1997] Saxena, I.M.; Brown, R.M., Jr. Identification of cellulose synthase(s) in higher plants: sequence analysis of processive beta-glycosyltransferases with the common motif 'D, D, D35Q(R,Q)XRW' (1997), Cellulose, 4, 33-49.
[Scheible 2001] Scheible, W.R.; Eshed, R.; Richmond, T.; Delmer, D.; Somerville, C. Modifications of cellulose synthase confer resistance to isoxaben and thiazolidinone herbicides in Arabidopsis Ixr1 mutants (2001), Proc. Natl. Acad. Sci. USA, 98, 10079-10084.
[Nobles 2001] Nobles, D.R.; Romanovicz, D.K.; Brown, R.M., Jr. Cellulose in cyanobacteria. Origin of vascular plant cellulose synthase? (2001), Plant Physiol., 127, 529-542.
[Wu 2000] Wu, L.; Joshi, C.P.; Chiang, V.L. A xylem-specific cellulose synthase gene from aspen (Populus tremuloides) is responsive to mechanical stress (2000), Plant J., 22, 495-502.
[Taylor 2004] Taylor, N.G.; Gardiner, J.C.; Whiteman, R.; Turner, S.R. Cellulose synthesis in the Arabidopsis secondary cell wall (2004), Cellulose, 11, 329-338.
[Cano-Delgado 2003] Cano-Delgado, A.; Penfield, S.; Smith, C.; Catley, M.; Bevan, M. Reduced cellulose synthesis invokes lignification and defense responses in Arabidopsis thaliana (2003), Plant J., 34, 351-362.
[Nakashima 2006] Nakashima, J.; Heathman, A.; Brown, R.M. Antibodies against a Gossypium hirsutum recombinant cellulose synthase (Ces A) specifically label cellulose synthase in Micrasterias denticulata (2006), Cellulose, 13, 181-190.
[Jacob-Wilk 2006] Jacob-Wilk, D.; Kurek, I.; Hogan, P.; Delmer, D.P. The cotton fiber zinc-binding domain of cellulose synthase A1 from Gossypium hirsutum displays rapid turnover in vitro and in vivo (2006), Proc. Natl. Acad. Sci. USA, 103, 12191-12196.
[Singh 2008] Singh, S.K.; Fischer, U.; Singh, M.; Grebe, M.; Marchant, A. Insight into the early steps of root hair formation revealed by the procuste1 cellulose synthase mutant of Arabidopsis thaliana (2008), BMC Plant Biol., 8, 57.
[Grenville-Briggs 2008] Grenville-Briggs, L.J.; Anderson, V.L.; Fugelstad, J.; Avrova, A.O.; Bouzenzana, J.; Williams, A.; Wawra, S.; Whisson, S.C.; Birch, P.R.; Bulone, V.; van West, P. Cellulose synthesis in Phytophthora infestans is required for normal appressorium formation and successful infection of potato (2008), Plant Cell, 20, 720-738.
[Taylor 2007] Taylor, N.G. Identification of cellulose synthase AtCesA7 (IRX3) in vivo phosphorylation sites - a potential role in regulating protein degradation (2007), Plant Mol. Biol., 64, 161-171.
[Paredez 2008] Paredez, A.R.; Persson, S.; Ehrhardt, D.W.; Somerville, C.R. Genetic evidence that cellulose synthase activity influences microtubule cortical array organization (2008), Plant Physiol., 147, 1723-1734.
[Desprez 2007] Desprez, T.; Juraniec, M.; Crowell, E.F.; Jouy, H.; Pochylova, Z.; Parcy, F.; Hoefte, H.; Gonneau, M.; Vernhettes, S. Organization of cellulose synthase complexes involved in primary cell wall synthesis in Arabidopsis thaliana (2007), Proc. Natl. Acad. Sci. USA, 104, 15572-15577.
[Lau 2009] Lau, E.; Ho, W.; Julaihi, A. Molecular cloning of cellulose synthase gene, SpCesa1 from developing xylem of Shorea parvifolia spp. parvifolia (2009), Biotechnology, 8, 416-424.
[Yin 2009] Yin, Y.; Huang, J.; Xu, Y. The cellulose synthase superfamily in fully sequenced plants and algae (2009), BMC Plant Biol., 9, 99-112.
[Timmers 2009] Timmers, J.; Vernhettes, S.; Desprez, T.; Vincken, J.; Visser, R.; Trindade, L. Interactions between membrane-bound cellulose synthases involved in the synthesis of the secondary cell wall (2009), FEBS Lett., 583, 978-982.
[Fugelstad 2009] Fugelstad, J.; Bouzenzana, J.; Djerbi, S.; Guerriero, G.; Ezcurra, I.; Teeri, T.; Arvestad, L.; Bulone, V. Identification of the cellulose synthase genes from the oomycete Saprolegnia monoica and effect of cellulose synthesis inhibitors on gene expression and enzyme activity (2009), Fungal Genet. Biol., 46, 759-767.
[Atanassov 2009] Atanassov, I.; Pittman, J.; Turner, S. Elucidating the mechanisms of assembly and subunit interaction of the cellulose synthase complex of Arabidopsis secondary cell walls (2009), J. Biol. Chem., 284, 3833-3841.
[Lu 2008] Lu, S.; Li, L.; Yi, X.; Joshi, C.; Chiang, V. Differential expression of three eucalyptus secondary cell wall-related cellulose synthase genes in response to tension stress (2008), J. Exp. Bot., 59, 681-695.
[Sandhu 2009] Sandhu, A.; Randhawa, G.; Dhugga, K. Plant cell wall matrix polysaccharide biosynthesis (2009), Mol. Plant, 2, 840-850.
[Daras 2009] Daras, G.; Rigas, S.; Penning, B.; Milioni, D.; McCann, M.C.; Carpita, N.C.; Fasseas, C.; Hatzopoulos, P. The thanatos mutation in Arabidopsis thaliana cellulose synthase 3 (AtCesA3) has a dominant-negative effect on cellulose synthesis and plant growth (2009), New Phytol., 184, 114-126.
[Wightman 2009] Wightman, R.; Marshall, R.; Turner, S. A cellulose synthase-containing compartment moves rapidly beneath sites of secondary wall synthesis (2009), Plant Cell Physiol., 50, 584-594.
[Obembe 2009] Obembe, O.; Jacobsen, E.; Vincken, J.; Visser, R. Differential expression of cellulose synthase (CesA) gene transcripts in potato as revealed by QRT-PCR (2009), Plant Physiol. Biochem., 47, 1116-1118.
[Kumar 2009] Kumar, M.; Thammannagowda, S.; Bulone, V.; Chiang, V.; Han, K.; Joshi, C.; Mansfield, S.; Mellerowicz, E.; Sundberg, B.; Teeri, T.; Ellis, B. An update on the nomenclature for the cellulose synthase genes in Populus (2009), Trends Plant Sci., 14, 248-254.
[Fugelstad 2012] Fugelstad, J.; Brown, C.; Hukasova, E.; Sundqvist, G.; Lindqvist, A.; Bulone, V. Functional characterization of the pleckstrin homology domain of a cellulose synthase from the oomycete Saprolegnia monoica (2012), Biochem. Biophys. Res. Commun., 417, 1248-1253.
[Morgan 2013] Morgan, J.L.W.; Strumillo, J.; Zimmer, J. Crystallographic snapshot of cellulose synthesis and membrane translocation (2013), Nature, 493, 181-186.
[Olek 2014] Olek, A.T.; Rayon, C.; Makowski, L.; Kim, H.R.; Ciesielski, P.; Badger, J.; Paul, L.N.; Ghosh, S.; Kihara, D.; Crowley, M.; Himmel, M.E.; Bolin, J.T.; Carpita, N.C. The structure of the catalytic domain of a plant cellulose synthase and its assembly into dimers (2014), Plant Cell, 26, 2996-3009.
[Omadjela 2013] Omadjela, O.; Narahari, A.; Strumillo, J.; Melida, H.; Mazur, O.; Bulone, V.; Zimmer, J. BcsA and BcsB form the catalytically active core of bacterial cellulose synthase sufficient for in vitro cellulose synthesis (2013), Proc. Natl. Acad. Sci. USA, 110, 17856-17861.
[Basu 2016] Basu, S.; Omadjela, O.; Gaddes, D.; Tadigadapa, S.; Zimmer, J.; Catchmark, J. Cellulose microfibril formation by surface-tethered cellulose synthase enzymes (2016), ACS Nano, 10, 1896-1907 .
[Yang 2020] Yang, J.; Bak, G.; Burgin, T.; Barnes, W.J.; Mayes, H.B.; Pena, M.J.; Urbanowicz, B.R.; Nielsen, E. Biochemical and genetic analysis identify CSLD3 as a beta-1,4-glucan synthase that functions during plant cell wall synthesis (2020), Plant Cell, 32, 1749-1767 .
[Rushton 2017] Rushton, P.S.; Olek, A.T.; Makowski, L.; Badger, J.; Steussy, C.N.; Carpita, N.C.; Stauffacher, C.V. Rice cellulose synthase A8 plant-conserved region is a coiled-coil at the catalytic core entrance (2017), Plant Physiol., 173, 482-494 .
[Du 2016] Du, J.; Vepachedu, V.; Cho, S.H.; Kumar, M.; Nixon, B.T. Structure of the cellulose synthase complex of Gluconacetobacter hansenii at 23.4 A resolution (2016), PLoS ONE, 11, e0155886 .
[Purushotham 2016] Purushotham, P.; Cho, S.; Diaz-Moreno, S.; Kumar, M.; Nixon, B.; Bulone, V.; Zimmer, J. A single heterologously expressed plant cellulose synthase isoform is sufficient for cellulose microfibril formation in vitro (2016), Proc. Natl. Acad. Sci. USA, 113, 11360-11365 .